FOLH1B (Homo sapiens): relations recorded in Comparative Toxicogenomics Database

FOLH1B is affected by 17beta-estradiol [PMID 23019147]; 2,3,7,8-tetrachlorodibenzodioxine [PMID 26159488]; Aflatoxin B2 alpha [PMID 30157460]; Lasiocarpine [PMID 32234424]; N-Nitrosopyrrolidine [PMID 32234424]; O-methyleugenol [PMID 32234424]; aflatoxin B1 [PMID 27153756, 32234424]; benzo[a]pyrene [PMID 27901495, 30157460, 32234424]; benzo[e]pyrene [PMID 30157460]; coumarin [PMID 35688186]; endosulfan [PMID 26159488]; folic acid [PMID 21867686]; methapyrilene [PMID 30157460]; perfluorononanoic acid [PMID 25812627]; perfluorooctane-1-sulfonic acid [PMID 25812627]; permethrin [PMID 37047231]; sodium arsenite [PMID 29301061].